Pathway: L-histidine degradation into L-glutamate
Organism: Paenarthrobacter aurescens (strain TC1)

Class: Amino-acid degradation

Sub-pathway: N-formimidoyl-L-glutamate from L-histidine
Step 3 of 3: Imidazolonepropionase, gene hutI (AAur_1464), UniProt A1R4S6, EC 3.5.2.7
  4-imidazolone-5-propanoate + H2O = N-formimidoyl-L-glutamate [RHEA:23660]
  Cofactors: Zn(2+), Fe(3+)
  Location: Cytoplasm
  Function: Catalyzes the hydrolytic cleavage of the carbon-nitrogen bond in imidazolone-5-propanoate to yield N-formimidoyl-L-glutamate. It is the third step in the universal histidine degradation pathway.
  Evidence for the pathway: by sequence model
